Reaction: Bacteriohopanetetrol-glucosamine <=> Bacteriohopanetetrol cyclitol ether
KEGG reaction R11117

[Equation]
Bacteriohopanetetrol-glucosamine <=> Bacteriohopanetetrol cyclitol ether

[Compounds]
Bacteriohopanetetrol-glucosamine (C21121, C41H73NO8)
Bacteriohopanetetrol cyclitol ether (C21122)
